Type: synthetic organic

Targets:
- hydroxymethylglutaryl-CoA reductase [HMGCR] (inhibitor, competitive; pIC50 7.6; human; PMID 15686906)
- hydroxymethylglutaryl-CoA reductase [Hmgcr] (inhibitor, competitive; pIC50 6.0; rat; PMID 3989819)
- hydroxymethylglutaryl-CoA reductase [Hmgcr] (inhibitor, competitive; pIC50 8.0; rat; PMID 3973903)
- hydroxymethylglutaryl-CoA reductase [Hmgcr] (inhibitor, competitive; pIC50 5.9; rat)
- hydroxymethylglutaryl-CoA reductase [Hmgcr] (inhibitor, competitive; pIC50 7.6; rat; PMID 1992138)
- hydroxymethylglutaryl-CoA reductase [Hmgcr] (inhibitor, competitive; pIC50 7.5; rat; PMID 1992137)
- hydroxymethylglutaryl-CoA reductase [Hmgcr] (inhibitor, competitive; pIC50 7.0; rat)
- hydroxymethylglutaryl-CoA reductase [Hmgcr] (inhibitor, competitive; pIC50 7.4; rat; PMID 19502059)
- hydroxymethylglutaryl-CoA reductase [Hmgcr] (inhibitor, competitive; pKi 9.0; rat; PMID 3981532)
- hydroxymethylglutaryl-CoA reductase [Hmgcr] (inhibitor, competitive; pKi 8.8; rat; PMID 3656359)

Ligand: mevastatin